Organism: Homo sapiens
Source: PhosphoSitePlus regulatory sites

Modified sites with a known effect (4):
- S76 phosphorylation: AGAAASPsPPLSSCS | function: intracellular localization | PMID 16551655
- S801 phosphorylation: SSLPRPMsSRSFPRS | function: activity, induced | process: cell cycle regulation | note: regulates ATP-induced calcium release | PMID 20881056
- S812 phosphorylation: FPRSLDDsEEDDDED | function: activity, induced; molecular association, regulation | protein binding: PACS2 (induced); CBY1 (disrupted) | PMID 14742446; 23838289
- S829 phosphorylation: HSSRRRGsISSGVSY | function: activity, induced | process: cell cycle regulation; cell growth, induced; transcription, induced | PMID 23390129; 26269590

Protein: PKD2 (polycystin 2, transient receptor potential cation channel)
Protein type: Channel, cation; Membrane protein, integral; Membrane protein, multi-pass
UniProt: Q13563
